MNXR173216: D-Glucurono-6,2-lactone lactonohydrolase

Reaction: H(+) + beta-D-glucuronate = D-glucurono-6,2-lactone + H2O
Mass and charge balanced.
Compounds:
- H(+) (MNXM1; mnx:PROTON), H, charge 1, SMILES [H+]
- beta-D-glucuronate (MNXM728682; chebi:85313), C6H9O7, charge -1, SMILES O=C([O-])[C@H]1O[C@@H](O)[C@H](O)[C@@H](O)[C@@H]1O
- D-glucurono-6,2-lactone (MNXM726220; chebi:17039), C6H8O6, charge 0, SMILES O=C[C@H]1OC(=O)[C@@H](O)[C@@H](O)[C@@H]1O
- H2O (WATER; mnx:WATER), H2O, charge 0, SMILES [H]O[H]
EC numbers: 3.1.1.19 (uronolactonase)

The same reaction in each source database:
- ModelSEED rxn15215 (D-Glucurono-6,2-lactone lactonohydrolase; D-glucurono-6,2-lactone lactonohydrolase; R01484; glucuronolactonase; uronolactonase): H2O + D-Glucurono-6,2-lactone = H+ + beta-D-Glucuronic acid
